Pseudomonine biosynthesis: steps and enzymes across species

Class: Siderophore biosynthesis. Curated in 2 organisms.

Members:
- Histidine decarboxylase (EC 4.1.1.22), 1 protein: L-histidine + H(+) = histamine + CO2
- Pseudomonine synthase PmsD (EC 3.3.2.-, 2.3.1.-, 6.2.1.70), 1 protein: holo-[peptidyl-carrier protein] + L-threonine + ATP = L-threonyl-[peptidyl-carrier protein] + AMP + diphosphate; L-threonine + ATP = L-threonyl-5'-AMP + diphosphate; L-threonyl-5'-AMP + holo-[peptidyl-carrier protein] = L-threonyl-[peptidyl-carrier protein] + AMP; salicyl-[ACP] + L-threonyl-[peptidyl-carrier protein] = salicylmethyloxazolinyl-[peptidyl-carrier protein] + holo-[ACP] + H2O + H(+); N-hydroxyhistamine + salicylmethyloxazolinyl-[peptidyl-carrier protein] = pre-pseudomonine + holo-[peptidyl-carrier protein]
- Pseudomonine synthase PmsE (EC 6.2.1.61), 1 protein: salicylate + holo-[ACP] + ATP = salicyl-[ACP] + AMP + diphosphate
